yxiO
Bacillus subtilis 168, DBTBS 4.1

Genes
Genes Synonyms Direction Genome position Function COG ID
yxiO
+ 4014682..4015968 COG2270R

Operon evidence: Northern blotting (1.5 kb transcript); upstream and downstream genes are on the opposite strand
Reference: Yoshida K, et al. (2000), BSORF
Comments: The Northern blotting results also show a 0.7 kb transcript, which would be too short to cover yxiO.

Promoters

No Data

Terminator

Terminator sequence Absolute position Position from stop codon Free energy [kcal/mol] Downstream of
GCTGACACACCGTCAATTTTGGCAATCGTTCCTACAAAATCAACGGCTCTGATTTTCTTTTTCTTTC
     >>>>>>>>>>>>>>>>             <<<<<<<<<<<<<<<<<
4016134..4016179
166..211
-10.6
yxiO
